Pathway figure: The GLUD2 genotype effect on mouse metabolome
Paper: Mice carrying a human GLUD2 gene recapitulate aspects of human transcriptome and metabolome development. Qian Li, et al. Proc Natl Acad Sci U S A. 2016 May 10;113(19):5358-5363. PMC4868425, Fig. 8
Candidate Homo sapiens genes, from OCR of the figure and alias matching: PGLS, GLUD2, CREBBP

Caption: Pathway analysis of the GLUD2 genotype effect on mouse metabolome. (A) Metabolite concentration divergence between transgenic and control mice, based on metabolites in a pathway (red circles). The boxplots show metabolite concentration divergence between transgenic and control mice, calculated by sampling 1,000 times the same number of metabolites as detected in a given pathway from the bulk of remaining detected metabolites. Each pathway contains at least two detected metabolites and at least one gene differentially expressed between transgenic and control mice. The filled circles show the pathways with significantly greater metabolic divergence than expected by chance. (B) The schematic representation of the three KEGG pathways showing significantly greater metabolite concentration divergence between transgenic and control mice: HIF-1 signaling pathway, pentose phosphate pathway, and carbon metabolism. Detected metabolites are shown in blue and genes with expression affected by the GLUD2 genotype are shown in red. Dashed pink rectangle delineates the pathway affected by GLUD2 overexpression in IDH1-mutant glioma cells.
